Glycolysis in Mycobacterium marinum (strain ATCC BAA-535 / M)

Class: Carbohydrate degradation

Sub-pathway: D-glyceraldehyde 3-phosphate and glycerone phosphate from D-glucose
Step 2 of 4: Glucose-6-phosphate isomerase, gene pgi (MMAR_4557), UniProt B2HED8, EC 5.3.1.9
  alpha-D-glucose 6-phosphate = beta-D-fructose 6-phosphate [RHEA:11816]
  Location: Cytoplasm
  Function: Catalyzes the reversible isomerization of glucose-6-phosphate to fructose-6-phosphate.
  Evidence for the pathway: by sequence model

Sub-pathway: D-glyceraldehyde 3-phosphate from glycerone phosphate
Step 1 of 1: Triosephosphate isomerase, gene tpiA (MMAR_2241), UniProt B2HP86, EC 5.3.1.1
  D-glyceraldehyde 3-phosphate = dihydroxyacetone phosphate [RHEA:18585]
  Location: Cytoplasm
  Evidence for the pathway: by sequence model

Sub-pathway: pyruvate from D-glyceraldehyde 3-phosphate
Step 2 of 5: Phosphoglycerate kinase, gene pgk (MMAR_2240), UniProt B2HP85, EC 2.7.2.3
  (2R)-3-phosphoglycerate + ATP = (2R)-3-phospho-glyceroyl phosphate + ADP [RHEA:14801]
  Location: Cytoplasm
  Evidence for the pathway: by sequence model
Step 3 of 5: 2,3-bisphosphoglycerate-dependent phosphoglycerate mutase, gene gpmA (MMAR_0814), UniProt B2HQV4, EC 5.4.2.11
  (2R)-2-phosphoglycerate = (2R)-3-phosphoglycerate [RHEA:15901]
  Evidence for the pathway: by sequence model
Step 4 of 5: Enolase, gene eno (MMAR_4462), UniProt B2HDI5, EC 4.2.1.11
  (2R)-2-phosphoglycerate = phosphoenolpyruvate + H2O [RHEA:10164]
  Cofactors: Mg(2+)
  Location: Cytoplasm. Secreted. Cell surface
  Function: Catalyzes the reversible conversion of 2-phosphoglycerate (2-PG) into phosphoenolpyruvate (PEP). It is essential for the degradation of carbohydrates via glycolysis.
  Evidence for the pathway: by sequence model
